Protein: Nr5a1 (nuclear receptor subfamily 5, group A, member 1)
Species: Mus musculus
Database: PhosphoSitePlus regulatory sites
Protein type: Nuclear receptor; Transcription, coactivator/corepressor
UniProt: P33242

Modified sites with a known effect (3):
- K119 sumoylation: QIRANGFkLETGPPM | function: molecular association, regulation | process: transcription, altered; signaling pathway regulation; transcription, inhibited | protein binding: GEMIN3 (induced) | other binding: DNA (disrupted) | note: affects hedgehog signaling | PMID 15713642; 18838537; 21820362
- K194 sumoylation: AFSNRTIkSEYPEPY | function: molecular association, regulation; activity, inhibited; phosphorylation | process: signaling pathway regulation; transcription, altered; transcription, inhibited | protein binding: SRC-1 (disrupted); GEMIN3 (induced); CDK7 (disrupted) | note: E199A Increases NR5A1?s Interaction with CDK7 and SRC1 ; affects hedgehog signaling; inhibits STF-1 S203 phosphorylation and its activation | PMID 15192080; 15713642; 19015234; 21820362; 24232453
- S203 phosphorylation: EYPEPYAsPPQQPGP | function: activity, induced; molecular association, regulation; protein conformation | process: transcription, induced; transcription, altered | protein binding: SMRT (induced); GRIP1 (induced) | PMID 10230405; 12242296; 12920232; 19015234; 24232453
